genistin
Homo sapiens, Comparative Toxicogenomics Database, MeSH C040641

Genistin analog results in increased expression of mRNA:
- G6PD, MT1A, MT1E, MT1X, MT2A, SLC30A1 (PMID 16719502)

Interactions in context:
- [daidzein co-treated with daidzin co-treated with genistin co-treated with Genistein co-treated with glycitin co-treated with glycitein] results in decreased expression of ACSL3 mRNA (PMID 27424125)
- [daidzein co-treated with daidzin co-treated with genistin co-treated with Genistein co-treated with glycitin co-treated with glycitein] affects the expression of ALDH1A2 mRNA (PMID 27424125)
- [daidzein co-treated with daidzin co-treated with genistin co-treated with Genistein co-treated with glycitin co-treated with glycitein] affects the expression of ANPEP mRNA (PMID 27424125)
- [daidzein co-treated with daidzin co-treated with genistin co-treated with Genistein co-treated with glycitin co-treated with glycitein] results in increased expression of ATOH8 mRNA (PMID 27424125)
- [daidzein co-treated with daidzin co-treated with genistin co-treated with Genistein co-treated with glycitin co-treated with glycitein] results in decreased expression of BCKDK mRNA (PMID 27424125)
- [daidzein co-treated with daidzin co-treated with genistin co-treated with Genistein co-treated with glycitin co-treated with glycitein] affects the expression of BPGM mRNA (PMID 27424125)
- [daidzein co-treated with daidzin co-treated with genistin co-treated with Genistein co-treated with glycitin co-treated with glycitein] results in increased expression of CABP5 mRNA (PMID 27424125)
- [daidzein co-treated with daidzin co-treated with genistin co-treated with Genistein co-treated with glycitin co-treated with glycitein] affects the expression of CACYBP mRNA (PMID 27424125)
- [daidzein co-treated with daidzin co-treated with genistin co-treated with Genistein co-treated with glycitin co-treated with glycitein] results in increased expression of CASP8AP2 mRNA (PMID 27424125)
- [daidzein co-treated with daidzin co-treated with genistin co-treated with Genistein co-treated with glycitin co-treated with glycitein] results in increased expression of CD200R1 mRNA (PMID 27424125)
- [daidzein co-treated with daidzin co-treated with genistin co-treated with Genistein co-treated with glycitin co-treated with glycitein] affects the expression of CFAP251 mRNA (PMID 27424125)
- [daidzein co-treated with daidzin co-treated with genistin co-treated with Genistein co-treated with glycitin co-treated with glycitein] results in increased expression of CYBRD1 mRNA (PMID 27424125)
- [daidzein co-treated with daidzin co-treated with genistin co-treated with Genistein co-treated with glycitin co-treated with glycitein] results in increased expression of DENND2D mRNA (PMID 27424125)
- [daidzein co-treated with daidzin co-treated with genistin co-treated with Genistein co-treated with glycitin co-treated with glycitein] results in decreased expression of DPP9 mRNA (PMID 27424125)
- [daidzein co-treated with daidzin co-treated with genistin co-treated with Genistein co-treated with glycitin co-treated with glycitein] results in increased expression of EDRF1 mRNA (PMID 27424125)
- [daidzein co-treated with daidzin co-treated with genistin co-treated with Genistein co-treated with glycitin co-treated with glycitein] affects the expression of EFHD1 mRNA (PMID 27424125)
- [daidzein co-treated with daidzin co-treated with genistin co-treated with Genistein co-treated with glycitin co-treated with glycitein] results in decreased expression of FAM171A2 mRNA (PMID 27424125)
- [daidzein co-treated with daidzin co-treated with genistin co-treated with Genistein co-treated with glycitin co-treated with glycitein] results in increased expression of FAM180A mRNA (PMID 27424125)
- [daidzein co-treated with daidzin co-treated with genistin co-treated with Genistein co-treated with glycitin co-treated with glycitein] results in increased expression of FAM210B mRNA (PMID 27424125)
- [daidzein co-treated with daidzin co-treated with genistin co-treated with Genistein co-treated with glycitin co-treated with glycitein] affects the expression of FAM241B mRNA (PMID 27424125)
- [daidzein co-treated with daidzin co-treated with genistin co-treated with Genistein co-treated with glycitin co-treated with glycitein] results in decreased expression of FGD6 mRNA (PMID 27424125)
- [daidzein co-treated with daidzin co-treated with genistin co-treated with Genistein co-treated with glycitin co-treated with glycitein] results in increased expression of FHL2 mRNA (PMID 27424125)
- [daidzein co-treated with daidzin co-treated with genistin co-treated with Genistein co-treated with glycitin co-treated with glycitein] results in increased expression of GALNT15 mRNA (PMID 27424125)
- [daidzein co-treated with daidzin co-treated with genistin co-treated with Genistein co-treated with glycitin co-treated with glycitein] affects the expression of GNG5 mRNA (PMID 27424125)
- [daidzein co-treated with daidzin co-treated with genistin co-treated with Genistein co-treated with glycitin co-treated with glycitein] results in decreased expression of HIPK4 mRNA (PMID 27424125)
- [daidzein co-treated with daidzin co-treated with genistin co-treated with Genistein co-treated with glycitin co-treated with glycitein] results in increased expression of HMCN1 mRNA (PMID 27424125)
- [daidzein co-treated with daidzin co-treated with genistin co-treated with Genistein co-treated with glycitin co-treated with glycitein] results in increased expression of IL6R mRNA (PMID 27424125)
- [daidzein co-treated with daidzin co-treated with genistin co-treated with Genistein co-treated with glycitin co-treated with glycitein] affects the expression of ISG20L2 mRNA (PMID 27424125)
- [daidzein co-treated with daidzin co-treated with genistin co-treated with Genistein co-treated with glycitin co-treated with glycitein] results in increased expression of KDM5A mRNA (PMID 27424125)
- [daidzein co-treated with daidzin co-treated with genistin co-treated with Genistein co-treated with glycitin co-treated with glycitein] affects the expression of KITLG mRNA (PMID 27424125)
- [daidzein co-treated with daidzin co-treated with genistin co-treated with Genistein co-treated with glycitin co-treated with glycitein] affects the expression of KNSTRN mRNA (PMID 27424125)
- [daidzein co-treated with daidzin co-treated with genistin co-treated with Genistein co-treated with glycitin co-treated with glycitein] affects the expression of LDLRAP1 mRNA (PMID 27424125)
- [daidzein co-treated with daidzin co-treated with genistin co-treated with Genistein co-treated with glycitin co-treated with glycitein] affects the expression of LMOD1 mRNA (PMID 27424125)
- [daidzein co-treated with daidzin co-treated with genistin co-treated with Genistein co-treated with glycitin co-treated with glycitein] results in decreased expression of LRG1 mRNA (PMID 27424125)
- [daidzein co-treated with daidzin co-treated with genistin co-treated with Genistein co-treated with glycitin co-treated with glycitein] affects the expression of LSR mRNA (PMID 27424125)
- [daidzein co-treated with daidzin co-treated with genistin co-treated with Genistein co-treated with glycitin co-treated with glycitein] affects the expression of MRPL33 mRNA (PMID 27424125)
- [daidzein co-treated with daidzin co-treated with genistin co-treated with Genistein co-treated with glycitin co-treated with glycitein] results in decreased expression of MTMR11 mRNA (PMID 27424125)
- [daidzein co-treated with daidzin co-treated with genistin co-treated with Genistein co-treated with glycitin co-treated with glycitein] results in increased expression of MYOF mRNA (PMID 27424125)
- [daidzein co-treated with daidzin co-treated with genistin co-treated with Genistein co-treated with glycitin co-treated with glycitein] results in decreased expression of NR4A1 mRNA (PMID 27424125)
- [daidzein co-treated with daidzin co-treated with genistin co-treated with Genistein co-treated with glycitin co-treated with glycitein] results in decreased expression of PRKACA mRNA (PMID 27424125)
- [daidzein co-treated with daidzin co-treated with genistin co-treated with Genistein co-treated with glycitin co-treated with glycitein] results in increased expression of PRPF40A mRNA (PMID 27424125)
- [daidzein co-treated with daidzin co-treated with genistin co-treated with Genistein co-treated with glycitin co-treated with glycitein] results in increased expression of PSPC1 mRNA (PMID 27424125)
- [daidzein co-treated with daidzin co-treated with genistin co-treated with Genistein co-treated with glycitin co-treated with glycitein] affects the expression of PTH1R mRNA (PMID 27424125)
- [daidzein co-treated with daidzin co-treated with genistin co-treated with Genistein co-treated with glycitin co-treated with glycitein] affects the expression of RASSF5 mRNA (PMID 27424125)
- [daidzein co-treated with daidzin co-treated with genistin co-treated with Genistein co-treated with glycitin co-treated with glycitein] results in increased expression of RGS22 mRNA (PMID 27424125)
- [daidzein co-treated with daidzin co-treated with genistin co-treated with Genistein co-treated with glycitin co-treated with glycitein] results in decreased expression of S1PR3 mRNA (PMID 27424125)
- [daidzein co-treated with daidzin co-treated with genistin co-treated with Genistein co-treated with glycitin co-treated with glycitein] affects the expression of SELPLG mRNA (PMID 27424125)
- [daidzein co-treated with daidzin co-treated with genistin co-treated with Genistein co-treated with glycitin co-treated with glycitein] results in decreased expression of SIGLEC10 mRNA (PMID 27424125)
- [daidzein co-treated with daidzin co-treated with genistin co-treated with Genistein co-treated with glycitin co-treated with glycitein] affects the expression of SLC16A1 mRNA (PMID 27424125)
- [daidzein co-treated with daidzin co-treated with genistin co-treated with Genistein co-treated with glycitin co-treated with glycitein] results in decreased expression of SNX30 mRNA (PMID 27424125)
- [daidzein co-treated with daidzin co-treated with genistin co-treated with Genistein co-treated with glycitin co-treated with glycitein] affects the expression of SSC5D mRNA (PMID 27424125)
- [daidzein co-treated with daidzin co-treated with genistin co-treated with Genistein co-treated with glycitin co-treated with glycitein] results in decreased expression of STYXL1 mRNA (PMID 27424125)
- [daidzein co-treated with daidzin co-treated with genistin co-treated with Genistein co-treated with glycitin co-treated with glycitein] results in increased expression of SUMO1 mRNA (PMID 27424125)
- [daidzein co-treated with daidzin co-treated with genistin co-treated with Genistein co-treated with glycitin co-treated with glycitein] results in increased expression of TC2N mRNA (PMID 27424125)
- [daidzein co-treated with daidzin co-treated with genistin co-treated with Genistein co-treated with glycitin co-treated with glycitein] results in decreased expression of TP53I11 mRNA (PMID 27424125)
- [daidzein co-treated with daidzin co-treated with genistin co-treated with Genistein co-treated with glycitin co-treated with glycitein] results in increased expression of VCPIP1 mRNA (PMID 27424125)
